Candidate Homo sapiens genes, from OCR of the figure and alias matching: ABCG2, NLRP3, FOXO1

Caption: The trimethylamine N-oxide (TMAO) metaorganismal pathway. Key components of this metaorganismal pathway are illustrated, including trimethylamine precursors, such as choline, trimethylamine lyase, trimethylamine, host liver FMOs, TMAO, and downstream effectors involving UPR, NF-κB and NLRP3 inflammasome. TMA, trimethylamine; TMAO, trimethylamine N-oxide; FMOs, flavin monooxygenase; ER, endoplasmic reticulum; PERK, protein kinase R (PKR)-like endoplasmic reticulum kinase (PERK); OCT1, organic cation transporter 1; OCT2, organic cation transporter 2; NLRP3, NOD-, LRR- and pyrin domain-containing protein 3; NF-κB, Nuclear factor kappa B; ABCG2, ATP Binding Cassette Subfamily G Member 2.
Paper: Impact of trimethylamine N-oxide (TMAO) metaorganismal pathway on cardiovascular disease. Yongzhong Zhao, et al. J Lab Precis Med. ;5:16. PMC7316184, F1
Pathway figure: Trimethylamine N-oxide (TMAO) metaorganismal pathway
